MNXR201763: reaction in the MetaNetX namespace

Reaction: diphosphate (MNXM11) + (E)-sinapoyl-AMP (MNXM1377765) = H(+) (MNXM1) + ATP (MNXM3) + (E)-sinapate (MNXM726760)
Mass and charge balanced.
Compounds:
- diphosphate (MNXM11; chebi:33019), HO7P2, charge -3, SMILES [H]OP(=O)([O-])OP(=O)([O-])[O-]
- (E)-sinapoyl-AMP (MNXM1377765; chebi:192469), C21H23N5O11P, charge -1, SMILES COC1=CC(/C=C/C(=O)OP(=O)([O-])OC[C@H]2O[C@@H](N3C=NC4=C3N=CN=C4N)[C@H](O)[C@@H]2O)=CC(OC)=C1O
- H(+) (MNXM1; mnx:PROTON), H, charge 1, SMILES [H+]
- ATP (MNXM3; chebi:30616), C10H12N5O13P3, charge -4, SMILES NC1=NC=NC2=C1N=CN2[C@@H]1O[C@H](COP(=O)([O-])OP(=O)([O-])OP(=O)([O-])[O-])[C@@H](O)[C@H]1O
- (E)-sinapate (MNXM726760; chebi:30023), C11H11O5, charge -1, SMILES COC1=CC(/C=C/C(=O)[O-])=CC(OC)=C1O

The same reaction in each source database:
- Rhea 72603: (E)-sinapate + ATP + H(+) = (E)-sinapoyl-AMP + diphosphate
